# Primary bile acid biosynthesis
Organism: Homo sapiens
Source: KEGG-PC, pathway

Members (16):
1. ACOX2, AKR1C4, AKR1D1, AMACR, BAAT, CH25H, CYP27A1, CYP39A1, CYP46A1, CYP7A1, CYP7B1, CYP8B1, HSD17B4, HSD3B7, SCP2, SLC27A5